MNXR207217: reaction in the MetaNetX namespace

Reaction: L-threonine (MNXM142) [side 1] + L-citrulline (MNXM1582139) [side 2] = L-threonine (MNXM142) [side 2] + L-citrulline (MNXM1582139) [side 1]
Mass and charge balanced. Transport between compartments.

The same reaction in each source database:
- VMH r2069: L-threonine [cytosol] + L-citrulline [extracellular] => L-threonine [extracellular] + L-citrulline [cytosol]
